Methylphenazonium Methosulfate
Homo sapiens, Comparative Toxicogenomics Database, MeSH D008773

Methylphenazonium Methosulfate results in increased activity of protein:
- G6PD, PGD (PMID 1901343)

Effects on cell and tissue processes:
- [Puromycin co-treated with Sirolimus co-treated with Methylphenazonium Methosulfate] promotes the reaction [rottlerin results in increased apoptotic process], in Pancreas, Neoplastic Stem Cells, Cells, Cultured (PMID 22902833)
